A biosynthetic gene cluster
Organism: Paecilomyces divaricatus (NCBI taxon 644132)
Biosynthetic class: PKS
Locus: MF197864.1
Annotation: completeness unknown, quality questionable, entry retired (Duplicate of BGC0001436).

Genes, in cluster order
- pvL18 (ASK38699.1; 1077 aa, + strand): putative nonribosomal peptide synthetase-like protein. predicted role: biosynthetic; domain order AMP-binding - TD
- pvL17 (ASK38700.1; 342 aa, + strand): putative fumarylacetoacetate hydrolase
- pvL16 (ASK38701.1; 243 aa, - strand): hypothetical protein
- pvL15 (ASK38702.1; 305 aa, - strand): putative aldo/keto reductase. predicted role: biosynthetic, additional
- pvL14 (ASK38703.1; 640 aa, + strand): putative transketolase. predicted role: biosynthetic, additional
- pvL13 (ASK38704.1; 500 aa, - strand): cytochrome P450. predicted role: biosynthetic, additional; domains p450
- pvL12 (ASK38705.1; 502 aa, + strand): major facilitator superfamily transporter. predicted role: transport
- pvL11 (ASK38706.1; 250 aa, - strand): dienelactone hydrolase
- pvL10 (ASK38707.1; 513 aa, - strand): major facilitator superfamily transporter. predicted role: transport
- pvL9 (ASK38708.1; 610 aa, + strand): putative serine carboxypeptidase
- pvL8 (ASK38709.1; 490 aa, - strand): C6 transcription factor
- pvL7 (ASK38710.1; 376 aa, + strand): putative gluconolactonase
- pvL6 (ASK38711.1; 446 aa, - strand): citrate synthase-like protein
- pvL5 (ASK38712.1; 345 aa, + strand): dioxygenase. predicted role: biosynthetic, additional; domains 2OG-FeII_Oxy
- pvL4 (ASK38713.1; 505 aa, - strand): major facilitator superfamily transporter. predicted role: transport
- pvL3 (ASK38714.1; 267 aa, + strand): ketosteroid isomerase-like protein
- pvL2 (ASK38715.1; 486 aa, - strand): 2-methylcitrate dehydratase
- pvL1 (ASK38716.1; 228 aa, + strand): hydrolase 341
- pvpks1 (ASK38717.1; 2451 aa, + strand): polyketide synthase. predicted role: biosynthetic; domain order PKS_KS(Iterative-KS) - PKS_AT - PKS_DH - PKS_ER - PKS_KR - PP-binding
- pvR1 (ASK38718.1; 215 aa, - strand): PEBP-like protein
- pvR2 (ASK38719.1; 455 aa, - strand): putative phosphotransferase

References: PMID 28660939

This cluster makes cornexistin (MIBiG BGC0001557).

Compounds
- cornexistin: C16H20O6, 308.1260 Da; SMILES CCC[C@H]1[C@H](C(=O)C[C@H](/C(=C/C)/CC2=C1C(=O)OC2=O)O)O

See also: BGC0001436